RHEA:33679: N-tetracosanoylsphinganine + 2 Fe(II)-[cytochrome b5] + O2 + 2 H(+) = N-tetracosanoyl-(4R)-hydroxysphinganine + 2 Fe(III)-[cytochrome b5] + H2O

Left side:
- N-tetracosanoylsphinganine: CHEBI:52961; formula C42H85NO3, charge 0; SMILES CCCCCCCCCCCCCCCCCCCCCCCC(=O)N[C@@H](CO)[C@H](O)CCCCCCCCCCCCCCC
- O2 [dioxygen]: CHEBI:15379; formula O2, charge 0; SMILES O=O
- 2 x Fe(II)-[cytochrome b5]: GENERIC:10438; reactive part Fe(2+) (CHEBI:29033)
- 2 x H(+) [hydron]: CHEBI:15378; formula H, charge 1; SMILES [H+]
Right side:
- N-tetracosanoyl-(4R)-hydroxysphinganine [N-tetracosanoylphytosphingosine]: CHEBI:52979; formula C42H85NO4, charge 0; SMILES CCCCCCCCCCCCCCCCCCCCCCCC(=O)N[C@@H](CO)[C@H](O)[C@H](O)CCCCCCCCCCCCCC
- H2O [water]: CHEBI:15377; formula H2O, charge 0; SMILES O
- 2 x Fe(III)-[cytochrome b5]: GENERIC:10439; reactive part Fe(3+) (CHEBI:29034)
Reaction SMILES (left to right): CCCCCCCCCCCCCCCCCCCCCCCC(=O)N[C@@H](CO)[C@H](O)CCCCCCCCCCCCCCC.[Fe+2].[Fe+2].O=O.[H+].[H+]>>CCCCCCCCCCCCCCCCCCCCCCCC(=O)N[C@@H](CO)[C@H](O)[C@H](O)CCCCCCCCCCCCCC.[Fe+3].[Fe+3].[H]O[H]
Status: approved, chemically balanced.
Gene Ontology function: GO:0102772 sphingolipid C4-monooxygenase activity
Specific form of: an N-acylsphinganine + 2 Fe(II)-[cytochrome b5] + O2 + 2 H(+) = an N-acyl-(4R)-4-hydroxysphinganine + 2 Fe(III)-[cytochrome b5] + H2O (RHEA:46364)
